4-(6-bromo-1,3-benzodioxol-5-yl)-3a,4,5,9b-3H-cyclopenta(c)quinoline
organism not stated, Comparative Toxicogenomics Database, MeSH C568862

4-(6-bromo-1,3-benzodioxol-5-yl)-3a,4,5,9b-3H-cyclopenta(c)quinoline results in decreased activity of protein:
- GPER1 (PMID 21278053)

Interactions in context:
- 4-(6-bromo-1,3-benzodioxol-5-yl)-3a,4,5,9b-3H-cyclopenta(c)quinoline binds to and results in decreased activity of GPER1 protein (PMID 22645130)
